Mercaptopurine
Rattus norvegicus, Comparative Toxicogenomics Database, MeSH D015122

Mercaptopurine results in increased expression of mRNA:
- Acer2, Acod1, Actrt3, Adm, Agxt, Akap3, Ampd3, Angpt2, Art3, Asb14, Asprv1, Btbd16, C1qa, Cap2, Cd68, Cela1, Ces1d, Ces4a, Chrd, Clec4d, Clic2, Corin, Coro6, Cpe, Ctsk, Ctsql2, Ctxn3, Cxcl2, Cyp26a1, Cyp2j4, Cyp4a3, Def6, Dhrs9, Dio2, Dlk2, Drd4, Duox2, Efemp1, Ehd3, Esr1, F13a1, Fam25a, Fcgr3a, Fcna, G0s2, Gatm, Gdf9, Gjb4, Gng8, Grem1, Grp, Grxcr2, Guca2a, Gzmb, Gzmbl1, Gzmc, Hamp, Hand2, Hpgds, Hpx, Hsd11b1, Htr2b, Htra3, Htra4, Ifit1, Igsf11, Il1rn, Il23r, Jam2, Kcnmb4, Kcnt1, Klhl40, Krt23, Larp6, Lipm, Mcpt1, Mcpt10, Mcpt1l2, Mcpt1l4, Mcpt8, Mcpt8l2, Mcpt8l3, Mcpt9, Mfap3l, Mir10b, Mir146b, Mir195, Mir196b, Mir21, Mir23a, Mir29a, Mir29c, Mir31, Mir345, Mir34a, Mir497, Mirlet7b, Mmp10, Mmp7, Mt2, Mt3, Myl7, Myo16, Nphs1, Ntf3, Olah, Orm1, Peli2, Pfpl, Pgr, Phactr3, Pi16, Pinlyp, Prf1, Prl5a2, Retn, Retnlg, Rgs1, Rho, Rtn4rl1, S100b, Scg5, Scube3, Sftpc, Shcbp1l, Shisa3, Sorcs2, Spink5, Stfa2l2, Svs4, Synm, Teddm3, Testin, Thbs4, Them5, Tmprss7, Trh, Trpv6, Uba1y, Ubd, Vgf, Wfdc1, Wt1, Zbtb16, Zeb2 (PMID 23358152)
- Ftl1, Nr4a2 (PMID 27435855)
- Xdh (PMID 22688000)

Mercaptopurine results in decreased expression of mRNA:
- Abcc8, Actg2, Agt, Akap12, Aldh1b1, Alox12e, Alox15, Alpi, Anxa9, Apoc3, Atp2a3, Bard1, Batf3, Bcorl1, Bspry, Ca4, Ca7, Ccl5, Ccne1, Ccr6, Cd19, Cd79b, Cdc25b, Cdca3, Cdca7l, Cenpw, Chrdl1, Chrna2, Clec14a, Clgn, Cnmd, Col11a1, Col1a1, Col2a1, Cubn, Dcaf12l1, Dkkl1, Dll3, Elf5, Emcn, Enpp2, Epb41l3, Erbb2, Erhl1, Ervfrd-1, Gcm1, Ghrl, Hbb-b1, Hbe2, Hbegf, Heph, Hoxa13, Ins2, Irx4, Kcnq2, Kif20a, Kif23, Knl1, L1td1, Lum, Meox2, Mest, Mir142, Mir144, Mir291a, Mir292, Mir451a, Msx2, Myh6, Nasp, Ogn, Pacsin1, Pcdh19, Penk, Phlda2, Pimreg, Pla2g10, Plekhd1, Prlr, Pttg1, Rec8, Rflnb, Rrad, RT1-Db1, Rtl1, S100a16, S100z, Satb1, Sbspon, Scamp5, Scd, Shisa8, Slc22a3, Slc2a2, Slc2a3, Slc35g1, Slc38a5, Slc5a5, Slc7a14, Slc9a2, Smoc2, Sncg, Sostdc1, Tac3, Tex10, Tfcp2l1, Tfrc, Tm4sf20, Tmcc2, Tmem100, Tspan11, Urah, Vipr2, Vom2r12, Wfdc2, Wnt10b, Wnt2b, Xkrx, Zic3 (PMID 23358152)

Mercaptopurine results in increased expression of protein:
- Casp3 (PMID 22688000)

Mercaptopurine affects the expression of mRNA:
- Xdh (PMID 23358152)

Interactions in context:
- Mercaptopurine promotes the reaction [GW 1929 results in increased expression of EFNA1 mRNA] (PMID 27435855)
- [GW 1929 co-treated with Mercaptopurine] results in increased expression of NR4A2 mRNA (PMID 27435855)
- [GW 1929 co-treated with Mercaptopurine] results in increased expression of NR4A2 protein (PMID 27435855)
- Mercaptopurine results in increased expression of and affects the localization of NR4A2 protein (PMID 27435855)
- [GW 1929 co-treated with Mercaptopurine] inhibits the reaction [1-Methyl-4-phenylpyridinium results in decreased expression of TH protein] (PMID 27435855)
- Mercaptopurine inhibits the reaction [1-Methyl-4-phenylpyridinium results in decreased expression of TH protein] (PMID 27435855)

Effects on cell and tissue processes:
- [Mercaptopurine co-treated with GW 1929] inhibits the reaction [1-Methyl-4-phenylpyridinium results in increased apoptotic process], in PC12 Cells (PMID 27435855)
- Mercaptopurine inhibits the reaction [1-Methyl-4-phenylpyridinium results in increased apoptotic process], in PC12 Cells (PMID 27435855)
- [Mercaptopurine co-treated with GW 1929] inhibits the reaction [1-Methyl-4-phenylpyridinium results in decreased cell population proliferation], in PC12 Cells (PMID 27435855)
- Mercaptopurine inhibits the reaction [1-Methyl-4-phenylpyridinium results in decreased cell population proliferation], in PC12 Cells (PMID 27435855)
- Mercaptopurine results in increased cellular response to DNA damage stimulus, in Spermatocytes (PMID 27059372)
- [GW 1929 co-treated with Mercaptopurine] inhibits the reaction [1-Methyl-4-phenylpyridinium affects negative regulation of mitotic cell cycle], in PC12 Cells (PMID 27435855)
- Mercaptopurine inhibits the reaction [1-Methyl-4-phenylpyridinium affects negative regulation of mitotic cell cycle], in PC12 Cells (PMID 27435855)
- [Mercaptopurine co-treated with GW 1929] inhibits the reaction [1-Methyl-4-phenylpyridinium results in increased reactive oxygen species biosynthetic process], in PC12 Cells (PMID 27435855)
- Mercaptopurine inhibits the reaction [1-Methyl-4-phenylpyridinium results in increased reactive oxygen species biosynthetic process], in PC12 Cells (PMID 27435855)
